Pathway figure: Pyroptosis in atherosclerosis (AS)
Paper: Distinct types of regulated cell death in atherosclerosis. Danyi Cao, et al. J Pharm Anal. 2026 Apr;16(4). PMC13099948, F4
Text mining of the figure suggests these Homo sapiens genes: RND3, TRAF6, FOXP1, NLRP3, IRF3, CGAS, GSDMD

Caption: Roles of pyroptosis in atherosclerosis (AS). In vascular endothelial cell (VEC), oxidized low-density lipoprotein (ox-LDL) enhances the expression of various inflammasome components, including pro-interleukin (IL)-18, pro-IL-1β, NLR family pyrin domain-containing protein 3 (NLRP3), adaptor protein apoptosis-associated speck-like protein containing a CARD (ASC), and pro-Caspase-1, through the activation of the nuclear factor-κB (NF-κB) signaling pathway. Caspase-1 plays a dual role by cleaving pro-IL-18 and pro-IL-1β into their active forms IL-18 and IL-1β respectively, as well as processing gasdermin D (GSDMD) into its active fragment GSDMD-N, which subsequently induces pyroptosis. Conversely, forkhead box P1 (Foxp1) and Rho family GTPase 3 (Rnd3) suppress pyroptosis. In detail, Rnd3 inhibits the ubiquitination of K63-linked TNF receptor-associated factor 6 (TRAF6) while promoting the ubiquitination of K48-linked TRAF6 which results in the suppression of NF-κB activation and the degradation of TRAF6. In macrophages, upon exposure to ox-LDL, GSDMD-N is activated to form pores in the cell membrane and disrupt mitochondrial integrity, thereby initiating mitochondria-cyclic GMP-AMP synthase (cGAS)-stimulator of interferon genes (STING)-interferon regulatory factor 3 (IRF3)/NF-κB signaling axis, thus amplifying inflammatory response and contributing to the progression of AS. TLR: toll-like receptor; mtDNA: mitochondrial DNA
